Altered insulin signaling by lipid intermediates
Hepatic triacylglycerol accumulation and insulin resistance. Cynthia A. Nagle, et al. J Lipid Res. 2009 Apr;50(Suppl):S74-S79. PMC2674743, Fig. 2

Altered insulin signaling by lipid intermediates. Increased nutrient influx raises intracellular FA concentrations. With nutrient surfeit, elevated malonyl-CoA inhibits CPT-1 and β-oxidation and results in increased availability of acyl-CoAs for TAG synthesis and storage or secretion. Intermediates in the TAG biosynthetic pathway activate inhibitors of insulin signaling, including protein kinase C (PKC), mTOR, and S6K, which suppress IRS-1 activation of PIP3. Ceramide inhibits Akt-mediated insulin signaling, derepressing FOXO and leading to increases in transcription of phosphoenolpyruvate (PEPCK) and glucose-6-phosphatase (G-6-Pase). These enhance gluconeogenesis and hepatic glucose output. Nutrients act on transcription factors (LXR, ChREBP, SREBP-1c and PPAR γ), which increase transcription of genes involved in FA and TAG synthesis (ACC, FAS, GPAT1). These enhance steatosis and hepatic insulin resistance. DHAP, dihydroxyacetone-P; G3P, glycerol-3-P; GSK, glycogen synthase kinase.

Possible Homo sapiens genes, matched automatically to the figure's text: MTOR, AGPAT1, FAS
